Ces1d (MGI:MGI:2148202)
Organism: Mus musculus
Type: Gene Ontology causal activity model

Annotated activities:
- Ces1d has carboxylesterase activity; occurs in white fat [PMID 20197051]
- Ces1d has carboxylesterase activity; occurs in liver [PMID 20197051]
- Ces1d acts causally upstream of or within cytosolic lipolysis (occurs in lipid droplet; occurs in brown fat) [PMID 30862682]
- Ces1d acts causally upstream of or within lipid catabolic process [PMID 11470237]
- Ces1d acts causally upstream of or within cytosolic lipolysis [PMID 30862682]
- Ces1d acts causally upstream of or within circadian temperature homeostasis (happens during response to cold) [PMID 30862682]
- Ces1d acts causally upstream of or within positive regulation of transcription by RNA polymerase II (part of response to cold; input Pparg) [PMID 30862682]
- Ces1d acts causally upstream of or within very-low-density lipoprotein particle assembly [PMID 20197051]
- Ces1d acts causally upstream of or within cellular response to cold [PMID 30862682]
- Ces1d acts causally upstream of or within cold-induced thermogenesis (input Ucp1) [PMID 30862682]
- Ces1d acts causally upstream of or within short-chain fatty acid catabolic process [PMID 16804080]
- Ces1d acts causally upstream of or within cytosolic lipolysis (occurs in white fat; occurs in lipid droplet) [PMID 30862682]
Other statements:
- Ces1d (located in cytosol) [PMID 16804080]
- Ces1d (located in endoplasmic reticulum) [PMID 30862682]
- Ces1d (located in lipid droplet (part of MA:0000057)) [PMID 30862682]
- Ces1d (located in lipid droplet) [PMID 16804080]